Pathway figure: Model depicting stress-induced mutagenesis leading to the emergence of L-alanine prototrophic suppressor mutants
Paper: L-Alanine Prototrophic Suppressors Emerge from L-Alanine Auxotroph through Stress-Induced Mutagenesis in Escherichia coli. Harutaka Mishima, et al. Microorganisms. 2021 Mar;9(3):472. PMC7996224, F7
Automatic matches of the figure's words to Homo sapiens gene names (unchecked): SERPINA1

Caption: Model depicting stress-induced mutagenesis leading to the emergence of L-alanine prototrophic suppressor mutants. The L-alanine auxotrophic strain HYE032 senses the stress of L-alanine starvation, which leads to activation of a DNA-related metabolic pathway (Step 1). Subsequently, a genome-wide mutation(s) is introduced (Step 2) in a subpopulation of the cells. Some of the clones obtain, by chance, the ability to increase their intracellular level of pyruvate (Step 3), which provides HYE032 cells with an adequate amount of L-alanine to proliferate (Step 4).
